Caption: Simplified pathway analysis of genes with statistically significant differential expression between durable responders and non-durable responders. Pathway analysis was performed using IPA software which integrates gene expression results to visualize associated biological pathways. The top affected pathways are summarized here. IPA, Ingenuity Pathway Analysis.
Paper: Genomic analysis of response to bacillus Calmette-Guérin (BCG) treatment in high-grade stage 1 bladder cancer patients. J. Alexa Sanders, et al. Transl Androl Urol. 2021 Jul;10(7):2998-3009. PMC8350238, F2
Pathway figure: Genomic analysis of response to bacillus Calmette-Guérin (BCG) treatment in high-grade stage 1 bladder cancer patients
